PLRG1: innate immunity interactions
Curated in InnateDB. Organism: Homo sapiens.

- BMI1 physically associates with PLRG1 (physical association). coimmunoprecipitation, epithelial cell, prostate gland, PMID 24457600
- SUZ12 physically associates with PLRG1 (physical association). anti bait coimmunoprecipitation, epithelial cell, prostate gland, PMID 24457600